Bacterial Toxins
Mus musculus, Comparative Toxicogenomics Database, MeSH D001427

Bacterial Toxins results in increased secretion of protein:
- Tnf (PMID 20639367)

Interactions in context:
- Eugenol inhibits the reaction [Bacterial Toxins results in increased secretion of TNF protein] (PMID 20639367)

Effects on cell and tissue processes:
- Bacterial Toxins results in increased cell death, in Skin, Cell Line, Tumor (PMID 24188660)
- Bacterial Toxins results in increased cell death, in Breast, Cell Line, Tumor (PMID 24188660)
